# Rocuronium
Organism: Homo sapiens

Receptors in cell-cell communication lists:
CHRM2 (Muscarinic acetylcholine receptor M2): listed by MetaLinksDB; metabolite binding; score 800; metabolite inhibition
CHRNA2 (Neuronal acetylcholine receptor subunit alpha-2): listed by MetaLinksDB; metabolite inhibition; score 955
HTR3A (5-hydroxytryptamine receptor 3A): listed by MetaLinksDB; metabolite inhibition; score 890